Pathway: tricarboxylic acid cycle
Organism: Prochlorococcus marinus (strain MIT 9215)

Class: Carbohydrate metabolism

Sub-pathway: oxaloacetate from (S)-malate (quinone route)
Step 1 of 1: Probable malate:quinone oxidoreductase, gene mqo (P9215_04961), UniProt A8G3D1, EC 1.1.5.4
  (S)-malate + a quinone = a quinol + oxaloacetate [RHEA:46012]
  Cofactors: FAD
  Evidence for the pathway: by sequence model
